Pathway figure: Mechanisms of quercetin in cancer prevention: focus on cellular and molecular targets
Paper: Potential mechanisms of quercetin in cancer prevention: focus on cellular and molecular targets. Parina Asgharian, et al. Cancer Cell Int. 2022;22:257. PMC9380290, F1
Possible Homo sapiens genes, matched automatically to the figure's text: CTNNB1, LRP5, APC, PTEN, MTOR, ATM, BCL2, BAX

Caption: The most important signalling pathways affected by quercetin during cancer prevention. A) Wnt/β catenin pathway; quercetin inhibits the β-catenin translocation in nucleus, B) PI3K/Akt pathway; inhibition of phosphorylation of PI3k, Akt and S6K, C) JAK/STAT pathway; inhibit the p-STAT formation; D) MAPK pathway; induced phosphorylation of p38, JNK and ERK, E) p53 pathway; induced phosphorylation of p53 and induced the apoptosis pathway
